Dinoprostone (part 1 of 3)
Mus musculus, Comparative Toxicogenomics Database, MeSH D015232

Dinoprostone results in increased expression of protein:
- Col10a1, Col2a1, Runx2, Sox9 (PMID 27050768)
- Il12b, Il1b, Il23a, Il6 (PMID 15180965)
- Ccnd1 (PMID 30884126)
- Icam1 (PMID 16777358)

Dinoprostone results in increased expression of mRNA:
- Col10a1, Col2a1, Runx2, Sox9 (PMID 27050768)
- Hk2, Ldha, Slc2a1 (PMID 27452194)
- Ereg (PMID 18444251)
- Icam1 (PMID 16777358)
- Tnfrsf11b (PMID 25234201)

Dinoprostone results in increased phosphorylation of protein:
- Gsk3a, Gsk3b (PMID 20578217)
- Mapk1, Mapk3 (PMID 25234201)
- Akt1 (PMID 30884126)
- Vasp (PMID 18182247)

Dinoprostone results in increased expression of:
- Fas, Fasl (PMID 15491851)
- Nr4a2 (PMID 16293616)
- Ptgs2 (PMID 15753380)

Dinoprostone results in increased activity of protein:
- Mapk14, Mapk8 (PMID 16644903)
- Ptger2 (PMID 15930264)
- Ptger3 (PMID 10357836)

Dinoprostone results in decreased expression of mRNA:
- Fas, Pklr, Thrsp (PMID 10357836)

Dinoprostone results in decreased expression of protein:
- Ccl4 (PMID 17667525)
- Fcer2a (PMID 1328389)

Dinoprostone affects the activity of protein:
- Nfkb1 (PMID 18297109)

Dinoprostone binds to protein:
- Slc22a22 (PMID 20448048)

Dinoprostone results in increased secretion of protein:
- Tnfrsf11b (PMID 25234201)

Interactions in context:
- taiwanin C inhibits the reaction [Dinoprostone results in increased phosphorylation of AKT1 protein] (PMID 30884126)
- [ALOX15 protein affects the metabolism of Arachidonic Acid] which results in increased abundance of Dinoprostone (PMID 21193584)
- [APP protein binds to APP protein binds to APP protein] which results in increased abundance of Dinoprostone (PMID 23261590)
- neoechinulin A inhibits the reaction [[APP protein binds to APP protein binds to APP protein] which results in increased abundance of Dinoprostone] (PMID 23261590)
- AQP1 results in increased susceptibility to Dinoprostone (PMID 20018876)
- Dinoprostone inhibits the reaction [PTGS1 gene mutant form promotes the reaction [Carbon Tetrachloride results in increased expression of BAK1 protein]] (PMID 25432964)
- Dinoprostone inhibits the reaction [PTGS1 gene mutant form promotes the reaction [Carbon Tetrachloride results in increased expression of BCL2 protein]] (PMID 25432964)
- Dinoprostone inhibits the reaction [[Indomethacin results in decreased activity of PTGS2 protein] which results in decreased expression of BIRC5 protein] (PMID 21268125)
- Dinoprostone inhibits the reaction [PTGS1 gene mutant form promotes the reaction [Carbon Tetrachloride results in increased cleavage of CASP3 protein]] (PMID 25432964)
- Dinoprostone inhibits the reaction [SIRT1 mutant form promotes the reaction [Hydrogen Peroxide results in increased cleavage of CASP3 protein]] (PMID 20335659)
- Dinoprostone inhibits the reaction [PTGS1 gene mutant form promotes the reaction [Carbon Tetrachloride results in increased cleavage of CASP8 protein]] (PMID 25432964)
- Dinoprostone inhibits the reaction [PTGS1 gene mutant form promotes the reaction [Carbon Tetrachloride results in decreased expression of CAT mRNA]] (PMID 25432964)
- CBS protein inhibits the reaction [Rotenone results in increased abundance of Dinoprostone] (PMID 25086357)
- CCL12 protein affects the reaction [Dinoprostone inhibits the reaction [Bleomycin results in increased expression of TGFB3 mRNA]] (PMID 28434932)
- [CCL12 protein co-treated with Dinoprostone] affects the reaction [Bleomycin results in increased expression of CCN2 mRNA] (PMID 28434932)
- [CCL12 protein co-treated with Dinoprostone] affects the reaction [Bleomycin results in increased expression of TGFB1 mRNA] (PMID 28434932)
- [CCL12 protein co-treated with Dinoprostone] affects the reaction [Bleomycin results in increased expression of TGFB2 mRNA] (PMID 28434932)
- [CCL12 protein co-treated with Dinoprostone] affects the reaction [Bleomycin results in increased expression of TGFBR1 mRNA] (PMID 28434932)
- [CCL12 protein co-treated with Dinoprostone] affects the reaction [Bleomycin results in increased expression of TGFBR2 mRNA] (PMID 28434932)
- Dinoprostone inhibits the reaction [Bleomycin results in increased expression of CCL12 mRNA] (PMID 28434932)
- Dinoprostone inhibits the reaction [PTGS1 gene mutant form promotes the reaction [Carbon Tetrachloride results in increased expression of CCL2 protein]] (PMID 25432964)
- Dinoprostone inhibits the reaction [rofecoxib results in increased expression of CCL20 mRNA] (PMID 17667525)
- Dinoprostone inhibits the reaction [rofecoxib results in increased expression of CCL20 protein] (PMID 17667525)
- Dinoprostone inhibits the reaction [Lipopolysaccharides results in increased secretion of CCL3 protein] (PMID 9863660)
- Dinoprostone inhibits the reaction [rofecoxib results in increased expression of CCL3 protein] (PMID 17667525)
- Dinoprostone inhibits the reaction [Reactive Oxygen Species results in increased expression of CCL5 mRNA] (PMID 10495789)
- Dinoprostone inhibits the reaction [rofecoxib results in increased expression of CCL5 mRNA] (PMID 17667525)
- Dinoprostone inhibits the reaction [rofecoxib results in increased expression of CCL5 protein] (PMID 17667525)
- Dinoprostone inhibits the reaction [TNF protein results in increased expression of CCL5 mRNA] (PMID 10495789)
- [HIF1A protein co-treated with Dinoprostone] affects the reaction [Bleomycin results in increased expression of CCN2 mRNA] (PMID 28434932)
- [MMP3 protein co-treated with Dinoprostone] affects the reaction [Bleomycin results in increased expression of CCN2 mRNA] (PMID 28434932)
- taiwanin C inhibits the reaction [Dinoprostone results in increased expression of CCND1 protein] (PMID 30884126)
- Dinoprostone inhibits the reaction [Carbon Tetrachloride results in increased expression of CD68 protein] (PMID 25432964)
- Dinoprostone inhibits the reaction [PTGS1 gene mutant form promotes the reaction [Carbon Tetrachloride results in decreased expression of CEBPA protein]] (PMID 25432964)
- CSF2 protein promotes the reaction [Dinoprostone results in increased expression of [IL12B protein binds to IL23A protein]] (PMID 15180965)
- EDN1 protein results in increased secretion of Dinoprostone (PMID 16384872)
- EPHX2 gene mutant form affects the reaction [Lipopolysaccharides results in increased abundance of Dinoprostone] (PMID 19896470)
- EPHX2 gene mutant form promotes the reaction [Aspirin inhibits the reaction [Lipopolysaccharides results in increased abundance of Dinoprostone]] (PMID 19896470)
- Dinoprostone inhibits the reaction [PTGS1 gene mutant form promotes the reaction [Carbon Tetrachloride results in increased expression of FASL protein]] (PMID 25432964)
- FASLG results in increased susceptibility to Dinoprostone (PMID 15491851)
- Dinoprostone promotes the reaction [Celecoxib results in decreased activity of FASN protein] (PMID 19159447)
- 2-(2-amino-3-methoxyphenyl)-4H-1-benzopyran-4-one inhibits the reaction [FGF23 protein results in increased chemical synthesis of and affects the secretion of Dinoprostone] (PMID 16144964)
- FGF23 protein results in increased chemical synthesis of and affects the secretion of Dinoprostone (PMID 16144964)
- SB 203580 inhibits the reaction [FGF23 protein results in increased chemical synthesis of and affects the secretion of Dinoprostone] (PMID 16144964)
- GLRA3 results in increased susceptibility to Dinoprostone (PMID 15131310)
- Dinoprostone inhibits the reaction [Acetaminophen results in increased expression of GPT protein] (PMID 31444509)
- Dinoprostone inhibits the reaction [PTGS1 gene mutant form promotes the reaction [Carbon Tetrachloride results in decreased expression of GPX1 mRNA]] (PMID 25432964)
- [GPX2 protein affects the activity of PTGS2 protein] which affects the metabolism of Dinoprostone (PMID 18479189)
- [GPX2 protein affects the expression of PTGES protein] which affects the metabolism of Dinoprostone (PMID 18479189)
- GPX2 protein affects the secretion of Dinoprostone (PMID 18479189)
- GRIN2A results in increased susceptibility to Dinoprostone (PMID 9113374)
- GRIN2D results in increased susceptibility to Dinoprostone (PMID 9113374)
- [HCAR2 protein results in increased susceptibility to Niacin] which results in increased abundance of Dinoprostone (PMID 16322797)
- Dinoprostone inhibits the reaction [Bleomycin results in increased expression of HIF1A mRNA] (PMID 28434932)
- HIF1A protein affects the reaction [Dinoprostone inhibits the reaction [Bleomycin results in increased expression of TGFB3 mRNA]] (PMID 28434932)
- [HIF1A protein co-treated with Dinoprostone] affects the reaction [Bleomycin results in increased expression of TGFB1 mRNA] (PMID 28434932)
- [HIF1A protein co-treated with Dinoprostone] affects the reaction [Bleomycin results in increased expression of TGFB2 mRNA] (PMID 28434932)
- [HIF1A protein co-treated with Dinoprostone] affects the reaction [Bleomycin results in increased expression of TGFBR1 mRNA] (PMID 28434932)
- [HIF1A protein co-treated with Dinoprostone] affects the reaction [Bleomycin results in increased expression of TGFBR2 mRNA] (PMID 28434932)
- Dinoprostone promotes the reaction [nickel chloride results in increased expression of HK2 mRNA] (PMID 27452194)
- [chromium mesoporphyrin results in decreased activity of HMOX1 protein] inhibits the reaction [N-bromotaurine results in decreased abundance of Dinoprostone] (PMID 18157587)
- [chromium mesoporphyrin results in decreased activity of HMOX1 protein] inhibits the reaction [N-chlorotaurine results in decreased abundance of Dinoprostone] (PMID 18157587)
- Dinoprostone inhibits the reaction [copper protoporphyrin IX promotes the reaction [Lipopolysaccharides results in increased expression of HMOX1 protein]] (PMID 24003391)
- Dinoprostone inhibits the reaction [KT 5720 promotes the reaction [Lipopolysaccharides results in increased activity of HMOX1 protein]] (PMID 24003391)
- Dinoprostone inhibits the reaction [Lipopolysaccharides results in increased activity of HMOX1 protein] (PMID 24003391)
- Dinoprostone inhibits the reaction [Lipopolysaccharides results in increased expression of HMOX1 protein] (PMID 24003391)
- HMOX1 protein inhibits the reaction [Dimethyl Fumarate inhibits the reaction [Lipopolysaccharides results in increased abundance of Dinoprostone]] (PMID 23942037)
- HMOX1 protein inhibits the reaction [Probucol inhibits the reaction [Lipopolysaccharides results in increased abundance of Dinoprostone]] (PMID 23942037)
- HMOX1 protein promotes the reaction [IFNG protein results in increased abundance of Dinoprostone] (PMID 23942037)
- KT 5720 inhibits the reaction [Dinoprostone inhibits the reaction [Lipopolysaccharides results in increased expression of HMOX1 protein]] (PMID 24003391)
- HPGD protein results in increased metabolism of Dinoprostone (PMID 20448048)
- Dinoprostone inhibits the reaction [Indomethacin inhibits the reaction [Cadmium Chloride results in increased expression of ICAM1 mRNA]] (PMID 16777358)
- Dinoprostone inhibits the reaction [N-(2-cyclohexyloxy-4-nitrophenyl)methanesulfonamide inhibits the reaction [Cadmium Chloride results in increased expression of ICAM1 mRNA]] (PMID 16777358)
- Dinoprostone inhibits the reaction [Reactive Oxygen Species results in increased expression of ICAM1 mRNA] (PMID 10495789)
- Dinoprostone inhibits the reaction [TNF protein results in increased expression of ICAM1 mRNA] (PMID 10495789)
- 2-tert-butylhydroquinone inhibits the reaction [IFNG protein results in increased abundance of Dinoprostone] (PMID 23942037)
- Adenosine Triphosphate promotes the reaction [[TNF protein co-treated with IFNG protein co-treated with IL1B protein] results in increased abundance of Dinoprostone] (PMID 14623498)
- carnosol inhibits the reaction [IFNG protein results in increased abundance of Dinoprostone] (PMID 23942037)
- cobaltiprotoporphyrin inhibits the reaction [IFNG protein results in increased abundance of Dinoprostone] (PMID 23942037)
- Dimethyl Fumarate inhibits the reaction [IFNG protein results in increased abundance of Dinoprostone] (PMID 23942037)
- IFNG protein results in increased abundance of Dinoprostone (PMID 23942037)
- [IL1B protein co-treated with IFNG protein] results in increased abundance of Dinoprostone (PMID 19071154)
- Indomethacin inhibits the reaction [[Lipopolysaccharides co-treated with IFNG protein] results in increased abundance of Dinoprostone] (PMID 15177302, 16716910)
- [Lipopolysaccharides co-treated with IFNG protein] results in increased abundance of Dinoprostone (PMID 15177302, 16716910, 23362215)
- Mangifera indica extract inhibits the reaction [[Lipopolysaccharides co-treated with IFNG protein] results in increased abundance of Dinoprostone] (PMID 15177302, 16716910)
- mangiferin inhibits the reaction [[Lipopolysaccharides co-treated with IFNG protein] results in increased abundance of Dinoprostone] (PMID 15177302, 16716910)
- NFE2L2 protein promotes the reaction [IFNG protein results in increased abundance of Dinoprostone] (PMID 23942037)
- Probucol inhibits the reaction [IFNG protein results in increased abundance of Dinoprostone] (PMID 23942037)
- Resveratrol inhibits the reaction [IFNG protein results in increased abundance of Dinoprostone] (PMID 23942037)
- sulforaphane inhibits the reaction [[IL1B protein co-treated with IFNG protein] results in increased abundance of Dinoprostone] (PMID 19071154)
- Tetradecanoylphorbol Acetate promotes the reaction [[TNF protein co-treated with IFNG protein co-treated with IL1B protein] results in increased abundance of Dinoprostone] (PMID 14623498)
- [TNF protein co-treated with IFNG protein co-treated with IL1B protein] results in increased abundance of Dinoprostone (PMID 14623498)
- wogonin inhibits the reaction [[Lipopolysaccharides co-treated with IFNG protein] results in increased abundance of Dinoprostone] (PMID 23362215)
- Dinoprostone promotes the reaction [Zymosan results in increased expression of IL10 mRNA] (PMID 11301049)
- Dinoprostone promotes the reaction [Zymosan results in increased expression of IL10 protein] (PMID 11301049)
- IL10 gene mutant form promotes the reaction [Silicon Dioxide results in increased abundance of Dinoprostone] (PMID 14975940)
- IL10 protein results in decreased abundance of Dinoprostone (PMID 14975940)
- Flurbiprofen inhibits the reaction [IL11 protein results in increased abundance of Dinoprostone] (PMID 12110441)
- IL11 protein results in increased abundance of Dinoprostone (PMID 12110441)
- Indomethacin inhibits the reaction [IL11 protein results in increased abundance of Dinoprostone] (PMID 12110441)
- Dinoprostone results in increased expression of [IL12B protein binds to IL23A protein] (PMID 15180965)
- IL17RA gene mutant form inhibits the reaction [[Tetradecanoylphorbol Acetate results in increased expression of PTGS2 protein] which results in increased abundance of Dinoprostone] (PMID 22359662)
- [IL1A protein co-treated with Arachidonic Acid] results in increased abundance of Dinoprostone (PMID 11351503)
- IL1A protein results in increased abundance of Dinoprostone (PMID 8218930)
- Dinoprostone inhibits the reaction [PTGS1 gene mutant form promotes the reaction [Carbon Tetrachloride results in increased expression of IL1B protein]] (PMID 25432964)
- IL1B protein results in increased abundance of Dinoprostone (PMID 19071154)
- morroniside inhibits the reaction [IL1B protein results in increased abundance of Dinoprostone] (PMID 33804203)
- IL4 protein results in increased susceptibility to Dinoprostone (PMID 12370375)
- Celecoxib inhibits the reaction [IL6 protein results in increased secretion of and results in increased abundance of Dinoprostone] (PMID 24285838)
- Dinoprostone inhibits the reaction [PTGS1 gene mutant form promotes the reaction [Carbon Tetrachloride results in increased expression of IL6 protein]] (PMID 25432964)
- [IL6 protein results in increased expression of PTGES mRNA] which results in increased secretion of and results in increased abundance of Dinoprostone (PMID 24285838)
- [IL6 protein results in increased expression of PTGS2 mRNA] which results in increased secretion of and results in increased abundance of Dinoprostone (PMID 24285838)
- IL6 protein results in increased secretion of and results in increased abundance of Dinoprostone (PMID 24285838)
- ITGA2 protein promotes the reaction [[Dinoprostone co-treated with Serotonin] results in increased import of Calcium] (PMID 18234883)
- TRPV4 protein promotes the reaction [ITGA2 protein promotes the reaction [[Dinoprostone co-treated with Serotonin] results in increased import of Calcium]] (PMID 18234883)
- Dinoprostone promotes the reaction [nickel chloride results in increased expression of LDHA mRNA] (PMID 27452194)
- MAP3K8 protein affects the reaction [arsenite results in increased secretion of Dinoprostone] (PMID 19808956)
- Dinoprostone affects the reaction [[helioxanthin co-treated with Arecoline co-treated with 4-nitroquinolone-1-oxide] affects the phosphorylation of MAPK1 protein] (PMID 26464283)
- Resveratrol inhibits the reaction [Dinoprostone results in increased phosphorylation of MAPK1 protein] (PMID 25234201)
- L-826266 inhibits the reaction [Dinoprostone results in increased activity of MAPK14 protein] (PMID 16644903)
- Dinoprostone affects the reaction [[helioxanthin co-treated with Arecoline co-treated with 4-nitroquinolone-1-oxide] affects the phosphorylation of MAPK3 protein] (PMID 26464283)
- Resveratrol inhibits the reaction [Dinoprostone results in increased phosphorylation of MAPK3 protein] (PMID 25234201)
- L-826266 inhibits the reaction [Dinoprostone results in increased activity of MAPK8 protein] (PMID 16644903)
- Dinoprostone inhibits the reaction [Bleomycin results in increased expression of MMP3 mRNA] (PMID 28434932)
- MMP3 protein affects the reaction [Dinoprostone inhibits the reaction [Bleomycin results in increased expression of TGFB3 mRNA]] (PMID 28434932)
- [MMP3 protein co-treated with Dinoprostone] affects the reaction [Bleomycin results in increased expression of TGFB1 mRNA] (PMID 28434932)
- [MMP3 protein co-treated with Dinoprostone] affects the reaction [Bleomycin results in increased expression of TGFB2 mRNA] (PMID 28434932)
- [MMP3 protein co-treated with Dinoprostone] affects the reaction [Bleomycin results in increased expression of TGFBR1 mRNA] (PMID 28434932)
- [MMP3 protein co-treated with Dinoprostone] affects the reaction [Bleomycin results in increased expression of TGFBR2 mRNA] (PMID 28434932)
- [Sirolimus results in decreased activity of MTOR protein] inhibits the reaction [Resveratrol inhibits the reaction [Lipopolysaccharides results in increased abundance of Dinoprostone]] (PMID 22363816)
- NFE2L2 protein inhibits the reaction [Dimethyl Fumarate inhibits the reaction [Lipopolysaccharides results in increased abundance of Dinoprostone]] (PMID 23942037)
- NFE2L2 protein inhibits the reaction [Probucol inhibits the reaction [Lipopolysaccharides results in increased abundance of Dinoprostone]] (PMID 23942037)
- NFE2L2 protein promotes the reaction [Lipopolysaccharides results in increased abundance of Dinoprostone] (PMID 23942037)
- [L-335677 co-treated with 6-isopropoxy-9-oxoxanthene-2-carboxylic acid co-treated with L-826266 co-treated with L-161982] inhibits the reaction [Dinoprostone affects the activity of NFKB1 protein] (PMID 18297109)
- Dinoprostone inhibits the reaction [PTGS1 gene mutant form promotes the reaction [Carbon Tetrachloride results in increased degradation of and results in decreased expression of NFKBIA protein]] (PMID 25432964)
- Dinoprostone inhibits the reaction [PTGS1 gene mutant form promotes the reaction [Carbon Tetrachloride results in increased expression of NOS2 protein]] (PMID 25432964)
- NOS2 protein promotes the reaction [[Morphine results in increased expression of PTGS2 protein] which results in increased abundance of Dinoprostone] (PMID 16325209)
- NOS2 results in increased susceptibility to Dinoprostone (PMID 15491851)
- [Ozone results in increased expression of NOS2 protein] which results in increased abundance of Dinoprostone (PMID 11919077)
- Dinoprostone inhibits the reaction [PTGS1 gene mutant form inhibits the reaction [Carbon Tetrachloride results in increased expression of OSMR mRNA]] (PMID 25432964)
- PARK7 gene mutant form inhibits the reaction [Lipopolysaccharides results in increased secretion of Dinoprostone] (PMID 26691871)
- SB 203580 promotes the reaction [PARK7 gene mutant form inhibits the reaction [Lipopolysaccharides results in increased secretion of Dinoprostone]] (PMID 26691871)
- [Cadmium results in increased activity of PLA2G4A protein] which results in increased abundance of Dinoprostone (PMID 15212812)
- PLA2G5 protein promotes the reaction [Zymosan results in increased metabolism of Dinoprostone] (PMID 14761945)
- [[nimesulide results in decreased activity of PTGS2 protein] co-treated with [(4-(((2-(3-fluoro-4-(trifluoromethyl)phenyl)-4-methyl-1,3-thiazol-5-yl)methyl)sulfanyl)-2-methylphenoxy)acetic acid binds to and results in increased activity of PPARD protein]] results in decreased abundance of Dinoprostone (PMID 19748995)
- PPARD protein affects the reaction [[nimesulide results in decreased activity of PTGS2 protein] which results in decreased abundance of Dinoprostone] (PMID 19748995)
- PPARD protein mutant form inhibits the reaction [[nimesulide results in decreased activity of PTGS2 protein] which results in decreased abundance of Dinoprostone] (PMID 19748995)
- PTGER1 protein results in increased susceptibility to Dinoprostone (PMID 15311063)
- PTGER1 results in increased susceptibility to Dinoprostone (PMID 11375261)
- Dinoprostone binds to and results in increased activity of PTGER3 protein (PMID 17242161)
- [Dinoprostone results in increased activity of PTGER3 protein] which results in decreased abundance of Cyclic AMP (PMID 10357836)
- PTGER3 affects the susceptibility to Dinoprostone (PMID 11375261)
- Dinoprostone binds to and results in decreased activity of PTGER4 protein (PMID 12009843)
- [Lithium Chloride results in increased expression of PTGES protein] which results in increased chemical synthesis of Dinoprostone (PMID 19692487)
- PTGES protein affects the reaction [Tetrachlorodibenzodioxin results in increased abundance of Dinoprostone] (PMID 22430074)
- [Tetrachlorodibenzodioxin results in increased expression of PTGES mRNA] which results in increased chemical synthesis of Dinoprostone (PMID 22430074)
- Dinoprostone inhibits the reaction [PTGS1 gene mutant form inhibits the reaction [Carbon Tetrachloride results in increased expression of TIMP1 protein]] (PMID 25432964)
- Dinoprostone inhibits the reaction [PTGS1 gene mutant form inhibits the reaction [Carbon Tetrachloride results in increased phosphorylation of STAT3 protein]] (PMID 25432964)
- Dinoprostone inhibits the reaction [PTGS1 gene mutant form promotes the reaction [Carbon Tetrachloride results in increased expression of PTGS2 protein]] (PMID 25432964)
- Dinoprostone inhibits the reaction [PTGS1 gene mutant form promotes the reaction [Carbon Tetrachloride results in increased expression of TNF protein]] (PMID 25432964)
- [mofezolac results in decreased activity of PTGS1 protein] which results in decreased abundance of Dinoprostone (PMID 27050768)
- [Resveratrol results in decreased activity of PTGS1 protein] which results in decreased chemical synthesis of Dinoprostone (PMID 19066340)
- [SC 560 results in decreased activity of PTGS1 protein] which results in decreased abundance of Dinoprostone (PMID 27050768)
- 3-caffeoyl-4-dicaffeoylquinic acid inhibits the reaction [phorbolol myristate acetate promotes the reaction [PTGS2 protein results in increased abundance of Dinoprostone]] (PMID 19931518)
- [4-(4-fluorophenyl)-2-(4-hydroxyphenyl)-5-(4-pyridyl)imidazole inhibits the reaction [cadmium sulfate results in increased expression of PTGS2 protein]] which results in decreased abundance of Dinoprostone (PMID 14687664)
- 4-hydroxyphenylethanol inhibits the reaction [[Lipids results in increased expression of PTGS2 protein] which results in increased chemical synthesis of Dinoprostone] (PMID 18081942)
- [5,6,7-trimethoxyflavone inhibits the reaction [lipopolysaccharide, Escherichia coli O111 B4 results in increased expression of PTGS2 protein]] which results in decreased abundance of Dinoprostone (PMID 24161485)
- 5,7-dihydroxy-6-methoxy-2-phenylchromen-4-one analog inhibits the reaction [[Lipopolysaccharides results in increased expression of PTGS2 protein] which results in increased abundance of Dinoprostone] (PMID 22101131)
- [Acetaminophen results in increased expression of PTGS2 mRNA] which results in increased chemical synthesis of Dinoprostone (PMID 11743745)
- Acetylcysteine inhibits the reaction [[Cadmium Chloride results in increased expression of PTGS2 mRNA] which results in increased abundance of Dinoprostone] (PMID 16777358)
- [[Aspirin co-treated with Hydrochloric Acid] results in increased expression of PTGS2 protein] which results in increased abundance of Dinoprostone (PMID 15236176)
- Bee Venoms inhibits the reaction [[Lipopolysaccharides results in increased expression of PTGS2 protein] which results in increased chemical synthesis of Dinoprostone] (PMID 15529353, 17067557, 17570326)
- Bee Venoms inhibits the reaction [[Nitroprusside results in increased expression of PTGS2 protein] which results in increased chemical synthesis of Dinoprostone] (PMID 17067557)
- Bee Venoms inhibits the reaction [[TNF protein results in increased expression of PTGS2 protein] which results in increased chemical synthesis of Dinoprostone] (PMID 17067557)
- [Cadmium Chloride results in increased expression of PTGS2 mRNA] which results in increased abundance of Dinoprostone (PMID 16777358)
- [Cadmium results in increased activity of PTGS2 protein] which results in increased abundance of Dinoprostone (PMID 15212812)
- [Cadmium results in increased expression of PTGS2 mRNA] which results in increased abundance of Dinoprostone (PMID 11997384)
- Caffeine inhibits the reaction [[Lipopolysaccharides results in increased expression of PTGS2 protein] which results in increased abundance of Dinoprostone] (PMID 22974838)
- Capsaicin inhibits the reaction [[Lipopolysaccharides results in increased expression of PTGS2 protein] which results in increased abundance of Dinoprostone] (PMID 14530214)
- Capsaicin inhibits the reaction [[Tetradecanoylphorbol Acetate results in increased expression of PTGS2 protein] which results in increased abundance of Dinoprostone] (PMID 14530214)
- capsazepine inhibits the reaction [[Lipopolysaccharides results in increased expression of PTGS2 protein] which results in increased abundance of Dinoprostone] (PMID 14530214)
- Carthamus yellow inhibits the reaction [[Lipopolysaccharides results in increased expression of PTGS2 protein] which results in increased chemical synthesis of Dinoprostone] (PMID 20848677)
- [Celecoxib results in decreased activity of PTGS2 protein] which results in decreased abundance of Dinoprostone (PMID 27050768)
- Dinoprostone inhibits the reaction [copper protoporphyrin IX inhibits the reaction [Lipopolysaccharides results in increased expression of PTGS2 protein]] (PMID 24003391)
